Candidate Homo sapiens genes, from OCR of the figure and alias matching: SMAD4, SMAD3, NLK, SKP2, MST1, MDM2, PTEN, INS, INSR, PDK1, PDK2, STAT3, EGF, EGFR, GRB2, USP7, CDK2, LAT, FOXG1

Caption: KEGG graphical of FoxO signaling pathway32. Comparison of gene expression pattern observed in worms without zooid (A) and with 2-zooids stages. The KEGG signaling pathways are used with permission of the authors
Paper: Mining differentially expressed genes during paratomy in the transcriptome of the flatworm Stenostomum leucops. Marcos Trindade da Rosa, et al. Sci Rep. 2024;14(NA). PMC11589783, F6
Pathway figure: KEGG graphical of FoxO signaling pathway32
